# TNFAIP6
Type: protein
Organism: Homo sapiens
Identifier: P98066
Protein name: Tumor necrosis factor-inducible gene 6 protein

Curated causal relations that act on it:
- CEBPB (CCAAT/enhancer-binding protein beta) increases the expression of TNFAIP6 by transcriptional regulation.
  Evidence (PMID 7876106; Homo sapiens): In cotransfection experiments, the C/EBP beta protein trans-activated 10-15-fold the cAspAT gene promoter in HepG2 cells.
- CEBPD (CCAAT/enhancer-binding protein delta) increases the expression of TNFAIP6 by transcriptional regulation (indirect).
  Evidence (PMID 23028973; Mus musculus, macrophage): CEBPD activated in macrophages played a functional role in promoting the tube formation of endothelial cells and the migration and proliferation of synoviocytes. In vivo DNA binding assays and reporter assays showed that CEBPD up-regulated CCL20, CXCL1, IL23A and TNFAIP6 transcripts through direct binding to their promoter regions.
- JUN (Transcription factor Jun) increases the expression of TNFAIP6 by transcriptional regulation.
  Evidence (PMID 8454627): Tumor necrosis factor (TNF)-stimulated gene 6 (TSG-6) encodes a protein expressed during inflammation. We have previously shown that transcription factors of the NF-IL6 and AP-1 families cooperatively modulate activation of the TSG-6 gene by TNF or interleukin 1 (IL-1) through a promoter region that contains an NF-IL6 site (-106 to -114) and an AP-1 element